rRNA modification and maturation

Organism: Bacillus subtilis 168
Source: SubtiWiki functional category

Genes and their functions:
- gidB (BSU_41000): rRNA modification
   product: 7-methylguanosine methyltransferase specific for the 16S rRNA
   reaction: methylates the N7 position of nucleotide G535 in 16S rRNA [PMID 17573471]
   localization: cytoplasm (according to Swiss-Prot)
- ksgA (BSU_00420): rRNA maturation
   product: rRNA adenine dimethyltransferase
   EC: 2.1.1.-
   reaction: adenosine1518/adenosine1519 in 16S rRNA + 4 S-adenosyl-L-methionine => 4 H+ + N6-dimethyladenosine1518/N6-dimethyladenosine1519 in 16S rRNA + 4 S-adenosyl-L-homocysteine (according to UniProt)
   localization: cytoplasm (according to UniProt)
- mrnC (BSU_00950): maturation of 23S rRNA
   product: RNase Mini-III
   effectors: rplC binding to the precursor 23S rRNA stimulates MrnC activity [PMID 19154332]
- pnpA (BSU_16690): DNA repair, competence development, RNA degradation
   product: polynucleotide phosphorylase (PNPase)
   EC: 2.7.7.8
   reaction: 3'-5' exoribonuclease, RNase; PNPase degrades the trp mRNA from RNA-TRAP complex; degradation of the slrA mRNA from the 3' end, through the rho-dependent terminator [PMID 26857544]; involved in double-strand break (DSB) repair via homologous recombination (HR) or non-homologous end-joining (NHEJ) [PMID 21859751]; degrades ssDNA (3' - 5') (stimulated by recA, inhibited by ssbA) [PMID 21859751]; can polymerize ssDNA at a free 3' OH end, stimulated by recN [PMID 21859751]; phosphate + RNA(n+1) => ribonucleoside 5'-diphosphate + RNA(n) (according to UniProt)
   localization: cytoplasm (homogeneous) [PMID 27708634]
- rimM (BSU_16020): maturation of 16S rRNA
   product: 16S rRNA processing protein, RNase
   localization: cytoplasm (according to Swiss-Prot)
- rlmCD (BSU_06730): 23S rRNA maturation
   product: rRNA methyltransferase
   EC: 2.1.1.190
   reaction: methylation of U747 and U1939 in 23S rRNA [PMID 21824914]; S-adenosyl-L-methionine + uridine747 in 23S rRNA => 5-methyluridine747 in 23S rRNA + H+ + S-adenosyl-L-homocysteine (according to UniProt); S-adenosyl-L-methionine + uridine1939 in 23S rRNA => 5-methyluridine1939 in 23S rRNA + H+ + S-adenosyl-L-homocysteine (according to UniProt)
   cofactors: Fe-S cluster [PMID 29292548]
- rlmH (BSU_40230): maturation of 23S rRNA
   product: pseudouridine methyltransferase
   reaction: pseudouridine1944 in 23S rRNA + S-adenosyl-L-methionine => H+ + N3-methylpseudouridine1944 in 23S rRNA + S-adenosyl-L-homocysteine [PMID 39036956]
- rlmP (BSU_28650): formation of 2'-O-methylguanosine at position 2553 in the A-loop of 23S rRNA
   product: SPOUT methyltransferase
   EC: 2.1.1.-
   reaction: forms 2'-O-methylguanosine at position 2553 in the A-loop of 23S rRNA [PMID 35710145]; modifies free 23S rRNA but not the fully assembled ribosome nor the 50S subunit, suggesting that the modification occurs early during ribosome biogenesis [PMID 35710145]
   cofactors: SAM (according to UniProt)
   localization: cytoplasm (according to Swiss-Prot)
- rlmQ (BSU_38360): rRNA modification
   product: 23S rRNA methyltransferase
   reaction: formation of 7-methylguanosine (m7G) at position 2574 of the 23S rRNA [PMID 38071475]
   localization: cytoplasm (according to Swiss-Prot)
- rluB (BSU_23160): 23S rRNA modification
   product: pseudouridine synthase
   EC: 5.4.99.22
   reaction: uridine2605 in 23S rRNA => pseudouridine2605 in 23S rRNA (according to E. coli RluB)
- rluD (BSU_15460): 23S rRNA modification
   product: pseudouridylate synthase
   EC: 5.4.99.23
   reaction: uridine in helix 69 of 23S rRNA (positions 1940, 1944, 1946) => pseudouridine in RNA [PMID 39036956]
- rnc (BSU_15930): processing and degradation of RNA molecules
   product: endoribonuclease III
   reaction: Endonucleolytic cleavage to 5'-phosphomonoester (according to UniProt); cleaves 16S rRNA 2 nts downstream of the 3' end [PMID 26883633]; cleaves both 5'- and 3'-sites of the small cytoplasmic RNA precursor (scr); degradation of txpA mRNA-FFCE5AD9E04E6D5F7970E89781C545E7DBDF45F0 RNA duplex (encoded on the Skin element) [PMID 23300471]; degradation of yonT mRNA-SR6 RNA duplex (encoded on the [[SP-beta prophage]]) [PMID 23300471]; degradation of the roxS-ytdI and roxS-sucC RNA duplexes [PMID 25643072]; cleaves RNA within long-range intramolecular structures [PMID 39883015]
   localization: cytoplasm (according to Swiss-Prot)
   essential: yes
- rnjA (BSU_14530): RNA processing
   product: RNase J1
   reaction: endonuclease and 5'-3' exonuclease; degrades SR5 and  gapA RNAs [PMID 27449348]; degrades yflS mRNA [PMID 28436820]; resolves stalled transcription complexes by a “torpedo” mechanism, whereby RNase J1 degrades the nascent RNA and causes the transcription complex to disassemble upon collision with RNA polymerase [PMID 31840842]; maturation of bsrA and bsrB RNAs [PMID 37369528]
   effectors: initeraction with gapA-sr1 stimulates activity [PMID 27449348]; a NAD-cap stabilizes RNA against exonucleolytic attack by RNase J1 [PMID 30110644]
   localization: cytoplasm, colocalizes with the ribosomes [PMID 27708634]
- rnjB (BSU_16780): RNA processing and degradation
   product: RNase J2
   reaction: endoribonuclease, involved in processing of thrS mRNA
   localization: cytoplasm, colocalizes with the ribosomes [PMID 27708634]
- rnmV (BSU_00410): 5S ribosomal RNA maturation
   product: endoribonuclease M5
   reaction: Endonucleolytic cleavage of RNA, removing 21 and 42 nucleotides, respectively, from the 5'- and 3'-termini of a 5S-rRNA precursor (according to UniProt)
   cofactors: two Mg2+ ions [PMID 33541205]
   localization: cytoplasm (homogeneous) [PMID 16479537]
- rnr (BSU_33610): nonspecific degradation of rRNA
   product: exoribonuclease RNase R (EC 3.1.-.-)
   reaction: 3'-5'-exoribonuclease; Exonucleolytic cleavage in the 3'- to 5'-direction to yield nucleoside 5'-phosphates (according to UniProt)
- rph (BSU_28370): 3-5 exoribonuclease
   product: RNase PH (EC 2.7.7.56)
   EC: 2.7.7.56
   reaction: major player in the exonucleolytic maturation of CCA-containing tRNA precursors [PMID 15983136]; responsible for endonucleolytic cleavage of scRNA (scr) [PMID 17576666]; phosphate + tRNA(n+1) => ribonucleoside 5'-diphosphate + tRNA(n) (according to UniProt)
- tlyA (BSU_24260): methylation of C1417 in 16S rRNA and C1949 in 23S rRNA
   product: rRNA methyltransferase
   reaction: methylation of C1417 in 16S rRNA and C1949 in 23S rRNA [PMID 39036956]
   cofactors: SAM [PMID 28031456]
   localization: cytoplasm (according to Swiss-Prot)
- yacO (BSU_00960): rRNA modification
   product: putative 23S rRNA methyltransferase
   EC: 2.1.1.-
   cofactors: SAM (according to UniProt)
   localization: cytoplasm (according to UniProt)
- yhcT (BSU_09210): 23S rRNA modification
   product: putative sporulation-specific pseudouridylate synthase
   reaction: uridine in RNA => ψ-uridine in 23S rRNA at positions 1940, 1944, and 1946 [PMID 32629984]
- ypuI (BSU_23200): translation
   product: rRNA pseudouridine 2633 synthase
- yqeU (BSU_25440): rRNA maturation
   product: ribosomal RNA small subunit methyltransferase E
   reaction: S-adenosyl-L-methionine + uridine1498 in 16S rRNA => H+ + N3-methyluridine1498 in 16S rRNA + S-adenosyl-L-homocysteine (according to UniProt)
- yqfG (BSU_25320): 16S rRNA maturation
   product: RNase M16
   reaction: maturation of the 3' end of 16S rRNA [PMID 29873764]
   localization: cytoplasm (according to UniProt)
   essential: yes

Parent categories: Information processing > Protein synthesis, modification and degradation > Translation
